insulin, Asp(B10)-
Homo sapiens, Comparative Toxicogenomics Database, MeSH C070690

Insulin, Asp(B10)- results in increased expression of protein modified form:
- EGFR, EIF4EBP1, FOXO1, FOXO3, IRS1, MAPK1, MAPK3, RPS6, RPS6KB1 (PMID 20936651)

Effects on cell and tissue processes:
- insulin, Asp(B10)- results in increased activation of protein kinase B activity, in MCF-7 Cells (PMID 20936651)
- insulin, Asp(B10)- results in increased positive regulation of mitotic cell cycle, in MCF-7 Cells (PMID 20936651)
